Hars2 (MGI:MGI:1918041)
Organism: Mus musculus
Type: Gene Ontology causal activity model

Other statements:
- Hars2 (located in mitochondrion) [PMID 18614015]